Increase, Abnormal osmoregulation leads to Increase, Body fluid overload
Key event relationship 2091, AOP-Wiki
Upstream event: Increase, Abnormal osmoregulation
Downstream event: Increase, Body fluid overload

Part of:
- Excessive reactive oxygen species production leading to mortality (1) (AOP 327)